Regulon: L20_leader regulon
Species: Clostridium phytofermentans ISDg
Database: RegPrecise 3
Biological process: Ribosome biogenesis
Regulator family: RF00558
Regulog: L20_leader - Clostridiaceae
Regulator type: RNA regulatory element
Size: 3 genes in 1 operons
Method: comparative genomics reconstruction; positions are relative to the first gene's start codon

Regulated operons:
Operon infC-rpmI-rplT
  Element: ATAGCAAGTAGAGTA... at -218 (score 26.5)
  infC: Translation initiation factor 3
  rpmI: LSU ribosomal protein L35p
  rplT: LSU ribosomal protein L20p
